MetaCyc pathway: phosphinothricin tripeptide biosynthesis

29 reactions in ModelSEED biochemistry, ordered through shared intermediates.

1. rxn00462 | phosphoenolpyruvate 2,3-phosphonomutase | 3-Phosphonopyruvate => Phosphoenolpyruvate + H+ | EC 5.4.2.9; dG'0 -4.2 +/- 0.0 kcal/mol (openTECR)
2. rxn02845 | 3-phosphonopyruvate carboxy-lyase | H+ + 3-Phosphonopyruvate => CO2 + Phosphonoacetaldehyde | EC 4.1.1.82
3. rxn16322 | 2-hydroxyethylphosphonate:NAD+ oxidoreductase | NAD + 2-Hydroxyethylphosphonate <=> NADH + H+ + Phosphonoacetaldehyde | EC 1.1.1.309; dG'0 7.3 +/- 0.5 kcal/mol (eQuilibrator)
4. rxn13965 | acetyl-CoA:phosphinopyruvate C-acetyltransferase (thioester-hydrolysing, carboxymethyl forming) | H2O + Acetyl-CoA + (Hydroxyphosphinyl)pyruvate <=> CoA + H+ + 2-Phosphinomethylmalate | EC 2.3.3.18
5. rxn21143 | RXN-10830.c | 2-Phosphinomethylmalate <=> phosphinomethylisomalate | EC 4.2.1.166
6. rxn21144 | RXN-10831.c | phosphinomethylisomalate => CO2 + H+ + 4-(Hydroxyphosphinyl)-2-oxobutyric acid
7. rxn21145 | RXN-10832.c | H+ + 4-(Hydroxyphosphinyl)-2-oxobutyric acid + Aminated-Amine-Donors <=> Demethylphosphinothricin + Deaminated-Amine-Donors | EC 2.6.1.-
8. rxn14043 | acetyl-CoA:demethylphosphinothricin N-acetyltransferase | Acetyl-CoA + Demethylphosphinothricin <=> CoA + H+ + N-Adpt | EC 2.3.1.-, 2.3.1.183
9. rxn14022 | carboxyphosphonopyruvate carboxy-lyase | CO2 + (Hydroxyphosphinyl)pyruvate => H+ + Carboxyphosphonopyruvate | EC 2.7.8.23
10. rxn21140 | RXN-10824.c | O2 + 2-Hydroxyethylphosphonate => Formate + H+ + Hydroxymethylphosphonate | EC 1.13.11.72
11. rxn21148 | RXN-10836.c | Hydroxymethylphosphonate + Donor-H2 <=> 5 H+ + Formylphosphonate + Acceptor
12. rxn21147 | RXN-10835.c | H2O + H+ + Formylphosphonate + Acceptor <=> Foscarnet + Donor-H2
13. rxn14100 | CTP:phosphonoformate cytidylyltransferase | CTP + H+ + Foscarnet <=> PPi + Phosphonoformyl-CMP | EC 2.7.7.93
14. rxn21146 | RXN-10833.c | H2O + 3-Phosphoglycerate + Phosphonoformyl-CMP <=> Phosphate + CMP + H+ + 2-phosphono-formylglycerate
15. rxn21142 | RXN-10826.c | 2-phosphono-formylglycerate <=> H2O + Carboxyphosphonoenolpyruvate
16. rxn14060 | 1-carboxyvinyl carboxyphosphonate phosphorylmutase | Carboxyphosphonoenolpyruvate <=> Carboxyphosphonopyruvate | EC 2.7.8.23
17. rxn41057 | unnamed reaction | AcDMPT-PhsA + L-Alanyl-PhsB <=> H+ + ACP
18. rxn42801 | unnamed reaction | ATP + L-Alanine + AcDMPT-L-Alanyl-PhsB <=> PPi + AMP + H+
19. rxn44608 | unnamed reaction | H2O + AcDMPT-L-Alanyl-L-Alanyl-PhsC <=> H+ + ACP + N-acetyl-demethyl-PTT
20. rxn21150 | RXN-10839.c | Methylcobalamin + N-acetyl-demethyl-PTT => H+ + Vitamin B12r + N-acetyl-PTT
21. rxn21151 | RXN-10840.c | H2O + N-acetyl-PTT <=> Acetate + Bialaphos | EC 3.1.1.-
22. rxn44823 | unnamed reaction | PPi + N-acetyldemethylphosphinothricin adenylate => ATP + H+ + N-Adpt
23. rxn45740 | unnamed reaction | ATP + L-Alanine + H+ => PPi + (L-alanyl)adenylate
24. rxn45156 | unnamed reaction | ACP + (L-alanyl)adenylate <=> AMP + H+
25. rxn48340 | unnamed reaction | ACP + N-acetyldemethylphosphinothricin adenylate <=> AMP + H+
26. rxn42855 | unnamed reaction | H+ + Acceptor + phosphinomethylisomalate <=> CO2 + 4-(Hydroxyphosphinyl)-2-oxobutyric acid + Donor-H2
27. rxn45176 | unnamed reaction | 2 S-Adenosyl-L-methionine + N-acetyl-demethyl-PTT + Donor-H2 <=> S-Adenosyl-homocysteine + L-Methionine + 2 H+ + 5'-Deoxyadenosine + Acceptor + N-acetyl-PTT
28. rxn45796 | unnamed reaction | H2O + NADP + Formylphosphonate <=> NADPH + 2 H+ + Foscarnet
29. rxn47568 | unnamed reaction | NADPH + 2 H+ + Formylphosphonate => NADP + Hydroxymethylphosphonate

Classes: Antibiotic Biosynthesis; Secondary Metabolite Biosynthesis